Candidate Homo sapiens genes, from OCR of the figure and alias matching: OGT, OGA, RUNX2, CTNNB1, LDHA, GLS, MTOR
Candidate Mus musculus genes, from OCR of the figure and alias matching: Ogt, Oga, Runx2, Ctnnb1, ac, Ldha, ur, Gls, Mtor

Caption: The metabolic pathways in osteoblast affect signal transduction. Glucose, fatty acids and glutamine are metabolized through the tricarboxylic acid cycle in mitochondria to produce citric acid, which is metabolized into acetyl-CoA in the cytoplasm. Part of acetyl-CoA enters the nucleus to participate in the acetylation of histones and regulate the expression of related genes. A portion of acetyl-CoA participate the ß-catenin acetylation which regulate the expression of osteogenic genes. Glucose produces UDPGlcNAc through the hexosamine pathway, which participates in the O-GlcNA modification of osteogenic transcription factor Runx2 and regulates the expression of osteogenic genes. In addition, ROS produced during mitochondrial OXPHOS inhibits osteogenesis by stimulating the expression of adipogenic genes. In addition, ROS further influences the energy metabolism phenotype in osteoblasts by regulating HIF through multiple pathways. α-Kg produced by glutamine and TCA cycles promotes osteogenic differentiation by means of histone methylation and JNK and mTOR/S6K1/S6 pathways.
Paper: The Interaction Between Intracellular Energy Metabolism and Signaling Pathways During Osteogenesis. Jiapeng Ye, et al. Front Mol Biosci. 2021;8:807487. PMC8832142, F2
Pathway figure: Interaction Between Intracellular Energy Metabolism and Signaling Pathways During Osteogenesis
